Pathway: molybdopterin biosynthesis
Organism: Pseudomonas fluorescens (strain Pf0-1)

Class: Cofactor biosynthesis

Member: GTP 3',8-cyclase, gene moaA (Pfl01_3388), UniProt Q3KAS8, EC 4.1.99.22
  GTP + AH2 + S-adenosyl-L-methionine = (8S)-3',8-cyclo-7,8-dihydroguanosine 5'-triphosphate + 5'-deoxyadenosine + L-methionine + A + H(+) [RHEA:49576]
  Cofactors: [4Fe-4S] cluster
  Evidence for the pathway: by sequence model
